MNXR161206: Phospholipid: diacylglycerol acyltransferase (16:1(9Z)/20:4(5Z,8Z,11Z,14Z)/16:1(9Z))

Reaction: 1,2-Diacyl-sn-glycerol(16:1(9Z)/20:4(5Z,8Z,11Z,14Z)) (MNXM1091528) + Phosphatidylethanolamine(18:0/16:1(9Z)) (MNXM1093868) = Triacylglycerol (16:1(9Z)/20:4(5Z,8Z,11Z,14Z)/16:1(9Z)) (MNXM1094200) + 1-octadecanoyl-sn-glycero-3-phosphoethanolamine (MNXM722840)
Not balanced or not checked.
Compounds:
- 1,2-Diacyl-sn-glycerol(16:1(9Z)/20:4(5Z,8Z,11Z,14Z)) (MNXM1091528; biggM:12dgr1619Z204n6)
- Phosphatidylethanolamine(18:0/16:1(9Z)) (MNXM1093868; biggM:pe1801619Z)
- Triacylglycerol (16:1(9Z)/20:4(5Z,8Z,11Z,14Z)/16:1(9Z)) (MNXM1094200; biggM:tag1619Z204n61619Z)
- 1-octadecanoyl-sn-glycero-3-phosphoethanolamine (MNXM722840; chebi:75036), C23H48NO7P, charge 0, SMILES CCCCCCCCCCCCCCCCCC(=O)OC[C@@H](O)COP(=O)([O-])OCC[NH3+]

The same reaction in each source database:
- BiGG PLDAGAT_HDE_ARA_HDE_PE_12_c (Phospholipid: diacylglycerol acyltransferase (16:1(9Z)/20:4(5Z,8Z,11Z,14Z)/16:1(9Z))): 1-Acyl-sn-glycero-3-phosphoethanolamine (n-C18:0) + Triacylglycerol (16:1(9Z)/20:4(5Z,8Z,11Z,14Z)/16:1(9Z)) = 1,2-Diacyl-sn-glycerol(16:1(9Z)/20:4(5Z,8Z,11Z,14Z)) + Phosphatidylethanolamine(18:0/16:1(9Z))
